Source: MetaCyc pathway diagram

Processes:
1. ATP + pyruvate + hydrogencarbonate => H+ + ADP + phosphate + oxaloacetate
   catalysed by: Pyc (needs or is activated by Mn2+, Mg2+, acetyl-CoA, biotin, Co2+) (inhibited by asp); PCB [mitochondrion]; pyruvate carboxylase (PycA, PycB) (needs or is activated by Mg2+, biotin) (inhibited by ADP, 2-oxoglutarate); Pyc; pyruvate carboxylase (PicA, PicB)
2. H2O + oxaloacetate + acetyl-CoA => citrate + coenzyme A + H+
   catalysed by: citrate synthase; citrate synthase (mitochondrial) [mitochondrion]; CitZ; GltA; PrpC; YPR001W; AarA; GltA (needs or is activated by K+, acetyl-CoA) (inhibited by carboxymethyl-CoA, NAD+, NADH, propanoyl-CoA, ATP, oxaloacetate, 2-oxoglutarate)
3. citrate <=> cis-aconitate + H2O
   catalysed by: aconitase; AcnB; AcnA; YLR304C; IRP1; mitochondrial aconitate hydratase [mitochondrial matrix]; Acn
4. cis-aconitate + H+ => itaconate + CO2
   catalysed by: immune-responsive gene 1 protein homolog; cis-aconitate decarboxylase (inhibited by Cu2+, Zn2+, Hg2+, p-chloromercuribenzoate)

The pathway described above is: itaconate biosynthesis I

Identifier: PWY-5750
